A mathematical model

Compartments: compartment (size 1) NCIT:C13413

Species
- Drug Concentration C: symbol Drug_Concentration_C; initial 0; NCIT:C15632; NCIT:C41185
- Tumor Cell Population P: symbol Tumor_Cell_Population_P; initial 144.952; EFO:0000311
- Damaged Tumor Cells D: symbol Damaged_Tumor_Cells_D; initial 0; EFO:0000311; NCIT:C25401

Reactions
1. Tumor Cell P logistic growth: (nothing) => Tumor Cell Population P
   modifier: Damaged Tumor Cells D
   rate = compartment * Function_for_Tumor_Cell_P_logistic_growth(Tumor_Cell_Population_P, Damaged_Tumor_Cells_D, K, rho)
   GO:0040007
2. Tumor Cell P early death: Tumor Cell Population P => Damaged Tumor Cells D
   modifier: Drug Concentration C (raises the rate)
   rate = compartment * Function_for_Tumor_Cell_P_early_death(alpha_1, Tumor_Cell_Population_P, Drug_Concentration_C)
3. Tumor Cell P delayed death: Tumor Cell Population P => (nothing)
   modifier: Drug Concentration C (raises the rate)
   rate = compartment * Function_for_Tumor_Cell_P_delayed_death(alpha_2, Tumor_Cell_Population_P, Drug_Concentration_C)
4. Damaged Tumor Cell D death: Damaged Tumor Cells D => (nothing)
   modifier: Tumor Cell Population P
   rate = compartment * Function_for_Damaged_Tumor_Cell_D_death(rho, Damaged_Tumor_Cells_D, Tumor_Cell_Population_P, K, kappa)
5. Elimination of Chemotherapy: Drug Concentration C => (nothing)
   rate = compartment * Function_for_Elimination_of_Chemotherapy(lambda, Drug_Concentration_C)

Functions
- Function_for_Tumor_Cell_P_delayed_death(alpha_2, P, C) = alpha_2 * P * C
- Function_for_Tumor_Cell_P_early_death(alpha_1, P, C) = alpha_1 * P * C
- Function_for_Damaged_Tumor_Cell_D_death(rho, D, P, K, kappa) = rho * D * (1 - (P + D) / K) / kappa
- Function_for_Elimination_of_Chemotherapy(lambda, C) = lambda * C
- Function_for_Tumor_Cell_P_logistic_growth(P, D, K, rho) = rho * P * (1 - (P + D) / K)

Parameters
alpha_1 = 0.102797; alpha_2 = 0.139688; lambda = 8.3184 1/d; K = 261.799 m^3; kappa = 1; d = 150 mg/m^2; b = 1.9 m^2; beta = 0.0021 1/ml; rho = 0.00293193 1/d; dose1 = 0; dose2 = 0; dose3 = 0
dose_4 (dose 4) = 0; dose_5 (dose 5) = 0

Events
- injection 1: when {time - 28 * ceiling(time / 28) if time < 0 xor 28 < 0; otherwise time - 28 * floor(time / 28)} = 27 and time > 54 and time < 608, set dose1 = dose1 + 1, Drug_Concentration_C = Drug_Concentration_C + beta * b * d
- injection 2: when {time - 28 * ceiling(time / 28) if time < 0 xor 28 < 0; otherwise time - 28 * floor(time / 28)} = 0 and time > 54 and time < 608, set Drug_Concentration_C = Drug_Concentration_C + beta * d * b, dose2 = dose2 + 1
- injection 3: when time = 57 or time = 85 or time = 113 or time = 141 or time = 169 or time = 197 or time = 225 or time = 253 or time = 281 or time = 309 or time = 337 or time = 365 or time = 393 or time = 421 or time = 449 or time = 477 or time = 505 or time = 533 or time = 561 or time = 589, set Drug_Concentration_C = Drug_Concentration_C + beta * b * d, dose3 = dose3 + 1
- injection 4: when time = 58 or time = 86 or time = 114 or time = 142 or time = 170 or time = 198 or time = 226 or time = 254 or time = 282 or time = 310 or time = 338 or time = 366 or time = 394 or time = 422 or time = 450 or time = 478 or time = 506 or time = 534 or time = 562 or time = 590, set Drug_Concentration_C = Drug_Concentration_C + beta * b * d, dose_4 = dose_4 + 1
- injection 5: when time = 59 or time = 87 or time = 115 or time = 143 or time = 171 or time = 199 or time = 227 or time = 255 or time = 283 or time = 311 or time = 339 or time = 367 or time = 395 or time = 423 or time = 451 or time = 479 or time = 507 or time = 535 or time = 563 or time = 591, set Drug_Concentration_C = Drug_Concentration_C + beta * b * d, dose_5 = dose_5 + 1

This is Perez-Garcia19 - Computational design of improved standardized chemotherapy protocols for grade 2 oligodendrogliomas (BioModels BIOMD0000000814).

Publication: PMID 31306418
Annotated as: EFO:0000632, NCIT:C1244, NCIT:C15632, EFO:0000311

This is a model built by COPASI4.24(Build 197) This a model from the article: Computational design of improved standardized chemotherapy protocols for grade II oligodendrogliomas Víctor M. Pérez-García, Luis E. Ayala-Hernández, Juan Belmonte-Beitia, Philippe Schucht, Michael Murek, Andreas Raabe, Juan Sepúlveda. PLoS Comput Biol. 2019 Jul; 15(7): e1006778. Abstract: Here we put forward a mathematical model describing the response of low-grade (WHO grade II) oligodendrogliomas (LGO) to temozolomide (TMZ). The model describes the longitudinal volumetric dynamics of tumor response to TMZ of a cohort of 11 LGO patients treated with TMZ. After finding patient-specific parameters, different therapeutic strategies were tried computationally on the ‘in-silico twins’ of those patients. Chemotherapy schedules with larger-than-standard rest periods between consecutive cycles had either the same or better long-term efficacy than the standard 28-day cycles. The results were confirmed in a large trial of 2000 virtual patients. These long-cycle schemes would also have reduced toxicity and defer the appearance of resistances. On the basis of those results, a combination scheme consisting of five induction TMZ cycles given monthly plus 12 maintenance cycles given every three months was found to provide substantial survival benefits for the in-silico twins of the 11 LGO patients (median 5.69 years, range: 0.67 to 68.45 years) and in a large virtual trial including 2000 patients. We used 220 sets of experiments in-silico to show that a clinical trial incorporating 100 patients per arm (standard intensive treatment versus 5 + 12 scheme) could demonstrate the superiority of the novel scheme after a follow-up period of 10 years. Thus, the proposed treatment plan could be the basis for a standardized TMZ treatment for LGO patients with survival benefits.